# AGL8 regulon

Organism: Arabidopsis thaliana
Source: ATRM (Arabidopsis Transcriptional Regulatory Map)

Activated targets (1):
- LFY (AT5G61850), floral meristem identity control protein LEAFY (LFY): PMID 15486106

Repressed targets (4):
- SHP2 (AT2G42830), K-box region and MADS-box transcription factor family protein: PMID 11722760, 19478073, 18657234, 20409275, 19052256
- SHP1 (AT3G58780), K-box region and MADS-box transcription factor family protein: PMID 11722760, 19478073, 18657234, 20409275, 19052256, 11747817
- IND (AT4G00120), basic helix-loop-helix (bHLH) DNA-binding superfamily protein: PMID 19478073, 18657234, 20409275, 19052256, 15035986, 10903201
- ALC (AT5G67110), basic helix-loop-helix (bHLH) DNA-binding superfamily protein: PMID 18657234, 19052256

Regulator gene: AT5G60910, AGAMOUS-like 8
